Organism: Balaenoptera physalus (Fin whale) (Balaena physalus)

Member: Cytochrome c oxidase subunit 1, gene MT-CO1, UniProt P24983, EC 7.1.1.9
  4 Fe(II)-[cytochrome c] + O2 + 8 H(+)(in) => 4 Fe(III)-[cytochrome c] + 2 H2O + 4 H(+)(out) [RHEA:11436]
  Cofactors: heme, Cu cation
  Location: Mitochondrion inner membrane; Multi-pass membrane protein
  Function: Component of the cytochrome c oxidase, the last enzyme in the mitochondrial electron transport chain which drives oxidative phosphorylation. The respiratory chain contains 3 multisubunit complexes succinate dehydrogenase (complex II, CII), ubiquinol-cytochrome c oxidoreductase (cytochrome b-c1 complex, complex III, CIII) and cytochrome c oxidase (complex IV, CIV), that cooperate to transfer electrons derived from NADH and succinate to molecular oxygen, creating an electrochemical gradient over the inner membrane that drives transmembrane transport and the ATP synthase. Cytochrome c oxidase is the component of the respiratory chain that catalyzes the reduction of oxygen to water. Electrons originating from reduced cytochrome c in the intermembrane space (IMS) are transferred via the dinuclear copper A center (CU(A)) of subunit 2 and heme A of subunit 1 to the active site in subunit 1, a binuclear center (BNC) formed by heme A3 and copper B (CU(B)). The BNC reduces molecular oxygen to 2 water molecules using 4 electrons from cytochrome c in the IMS and 4 protons from the mitochondrial matrix.
  Evidence for the pathway: by similarity

Pathway: oxidative phosphorylation (energy metabolism) in Balaenoptera physalus (Fin whale) (Balaena physalus).
